# Fras1-Frem1-Frem2 complex

Organism: Mus musculus
Source: CORUM
Cell line: HEK-293F cells
Purification: coimmunoprecipitation
Reference: PMID 16880404

Disease:Fraser syndrome-like phenotype

Subunits (3):
- Frem1 (Fras1 related extracellular matrix protein 1): FRAS1-related extracellular matrix protein 1 
- Fras1 (Fraser extracellular matrix complex subunit 1): Extracellular matrix protein FRAS1
- Frem2 (Fras1 related extracellular matrix protein 2): FRAS1-related extracellular matrix protein 2 

Functions: cell-matrix adhesion
